Compound: DIBOA
KEGG compound C15770
Also called: 2,4-Dihydroxy-1,4-benzoxazin-3-one; 2,4-Dihydroxy-2H-1,4-benzoxazin-3(4H)-one

## Properties
Formula: C8H7NO4
Exact mass: 181.0375
Mol weight: 181.15

## Reactions
HBOA + [Reduced NADPH---hemoprotein reductase] + Oxygen <=> DIBOA + [Oxidized NADPH---hemoprotein reductase] + H2O (R07423, EC 1.14.14.110)
UDP-glucose + DIBOA <=> UDP + DIBOA-glucoside (R07426, EC 2.4.1.202)
DIBOA-glucoside + H2O <=> DIBOA + D-Glucose (R12209, EC 3.2.1.182)

## Pathways
Benzoxazinoid biosynthesis (map00402)
Biosynthesis of various plant secondary metabolites (map00999)
Metabolic pathways (map01100)
Biosynthesis of secondary metabolites (map01110)

## Modules
Benzoxazinoid biosynthesis, indoleglycerol phosphate => DIMBOA-glucoside (M00952)

## Classification
Secondary metabolites in pathway maps [br08011.html] > Biosynthetic pathways and modules of secondary metabolites

## Cross-references
CAS: 17359-54-5
PubChem: 47205096
ChEBI: 63558
KNApSAcK: C00036460
J-GLOBAL: J67.842B
